Tnni3 (MGI:MGI:98783)
Organism: Mus musculus
Type: Gene Ontology causal activity model

Annotated activities:
- Tnni3 acts causally upstream of or within regulation of muscle contraction [PMID 12551921]
- Tnni3 acts causally upstream of or within regulation of systemic arterial blood pressure by ischemic conditions [PMID 11158984]
- Tnni3 acts causally upstream of or within intracellular calcium ion homeostasis [PMID 11158984]
- Tnni3 acts causally upstream of or within heart development [PMID 15611140]
- Tnni3 acts causally upstream of or within striated muscle contraction [PMID 11356618]
- Tnni3 acts causally upstream of or within vasculogenesis [PMID 15611140]
Other statements:
- Tnni3 (located in cytoplasm) [PMID 15601779]
- Tnni3 (located in sarcomere (part of left ventricle cardiac muscle; part of cardiac muscle cell)) [PMID 16481394]
- Tnni3 (located in sarcomere) [PMID 15601779]